Protein: LST7
Species: Saccharomyces cerevisiae S288C
Database: Gene Ontology annotations (SGD)
Regulator gene: S000003289, Lst7p

Regulated targets (1):
- GTR2 (S000003395), Gtr2p: target of GTPase activator activity, direct assay, PMID 26387955
